Reactions and enzymes of one metabolic pathway
- oleoyl-[acyl-carrier-protein] hydrolase (EC 3.1.2.14) [Homo sapiens FASN, OLAH; Mus musculus Fasn, Olah; Saccharomyces cerevisiae S288C FAS1; Escherichia coli K-12 tesA; Arabidopsis thaliana FATA, FATA2]; palmitoyl-CoA hydrolase (EC 3.1.2.2) [Homo sapiens ACOT11, ACOT13, ACOT1, ACOT2, ACOT4, ACOT8, ACOT9, BAAT, ACOT7, MBLAC2, PLA2G6, PPT1; Mus musculus Acot11, Acot13, Acot1, Acot2, Acot3, Acot5, Acot8, Acot9, Baat, Acot7, Mblac2, Pla2g6; Saccharomyces cerevisiae S288C TES1; Escherichia coli K-12 tesA; Arabidopsis thaliana ACH2]; acyl-CoA hydrolase (EC 3.1.2.20) [Saccharomyces cerevisiae S288C ATF1; Escherichia coli K-12 tesB, yigI; Arabidopsis thaliana CNTE1, ACH2]; dodecanoyl-[acyl-carrier-protein] hydrolase (EC 3.1.2.21): an oleoyl-[acyl-carrier protein] + H2O = an [acyl-carrier protein] + oleate
   note: natural substrates, generic, protein
   ids: KEGG R02814; MetaCyc 3.1.2.14-RXN; BRENDA BR10674
- oleoyl-[acyl-carrier-protein] hydrolase (EC 3.1.2.14) [Homo sapiens FASN, OLAH; Mus musculus Fasn, Olah; Saccharomyces cerevisiae S288C FAS1; Escherichia coli K-12 tesA; Arabidopsis thaliana FATA, FATA2]; dodecanoyl-[acyl-carrier-protein] hydrolase (EC 3.1.2.21): a dodecanoyl-[acyl-carrier protein] + H2O = an [acyl-carrier protein] + dodecanoate
   note: natural substrates
   ids: KEGG R04014; MetaCyc 3.1.2.21-RXN; SABIO-RK 3749; BRENDA BR2506,BS12699
-  (EC 1.1.1); 3-oxoacyl-[acyl-carrier-protein] reductase (EC 1.1.1.100) [Homo sapiens CBR4, FASN; Mus musculus Cbr4, Fasn; Saccharomyces cerevisiae S288C OAR1, FAS2; Escherichia coli K-12 fabG; Arabidopsis thaliana At1g24360; Bacillus subtilis subsp. subtilis str. 168 fabG]: a (3R)-3-hydroxyacyl-[acyl-carrier protein] + NADP+ = a 3-oxoacyl-[acyl-carrier protein] + NADPH + H+
   note: general reaction (see R04533, R04534, R04536, R04543, R04566, R04953, R04964 and R07763); natural substrates, generic, protein
   ids: KEGG R02767; MetaCyc 3-OXOACYL-ACP-REDUCT-RXN; BRENDA BR29166
- stearoyl-[acyl-carrier-protein] 9-desaturase (EC 1.14.19.2) [Arabidopsis thaliana S-ACP-DES1, S-ACP-DES2, S-ACP-DES3, S-ACP-DES4, S-ACP-DES5, S-ACP-DES6, FAB2]: stearoyl-[acyl-carrier protein] + reduced ferredoxin + O2 + H+ = oleoyl-[acyl-carrier protein] + oxidized ferredoxin + H2O
   note: natural substrates
   ids: KEGG R03370; MetaCyc RXN-7903; SABIO-RK 10485; BRENDA BR40398,BS453858
- oleoyl-[acyl-carrier-protein] hydrolase (EC 3.1.2.14) [Homo sapiens FASN, OLAH; Mus musculus Fasn, Olah; Saccharomyces cerevisiae S288C FAS1; Escherichia coli K-12 tesA; Arabidopsis thaliana FATA, FATA2]: stearoyl-[acyl-carrier protein] + H2O = [acyl-carrier protein] + stearate
   note: natural substrates, generic, protein
   ids: KEGG R08163; MetaCyc RXN-9548; BRENDA BS382837
- stearoyl-[acyl-carrier-protein] 9-desaturase (EC 1.14.19.2) [Arabidopsis thaliana S-ACP-DES1, S-ACP-DES2, S-ACP-DES3, S-ACP-DES4, S-ACP-DES5, S-ACP-DES6, FAB2]: Hexadecanoyl-[acp] + 2 Reduced ferredoxin + Oxygen + 2 H+ <=> Hexadecenoyl-[acyl-carrier protein] + 2 Oxidized ferredoxin + 2 H2O
   note: natural substrates, generic, protein
   ids: KEGG R08161; MetaCyc RXN-8389
-  (EC 4.2.1); 3-hydroxyacyl-[acyl-carrier-protein] dehydratase (EC 4.2.1.59) [Homo sapiens FASN, HTD2; Mus musculus Fasn; Saccharomyces cerevisiae S288C FAS1; Escherichia coli K-12 fabA, fabZ; Arabidopsis thaliana MTHD; Bacillus subtilis subsp. subtilis str. 168 fabZ];  (EC 2.3.1); fatty-acid synthase system (EC 2.3.1.85) [Homo sapiens FASN; Mus musculus Fasn]; fatty-acyl-CoA synthase system (EC 2.3.1.86) [Saccharomyces cerevisiae S288C FAS1, FAS2]: (3R)-3-hydroxyoctanoyl-[acyl-carrier protein] = (2E)-2-octenoyl-[acyl-carrier protein] + H2O
   note: natural substrates
   ids: KEGG R04537; MetaCyc 4.2.1.59-RXN; BRENDA BR437
-  (EC 2.3.1); beta-ketoacyl-[acyl-carrier-protein] synthase III (EC 2.3.1.180) [Escherichia coli K-12 fabH; Arabidopsis thaliana At1g62640; Bacillus subtilis subsp. subtilis str. 168 fabHA, fabHB]; [acyl-carrier-protein] S-acetyltransferase (EC 2.3.1.38) [Homo sapiens FASN; Mus musculus Fasn; Saccharomyces cerevisiae S288C FAS1]; [acyl-carrier-protein] S-malonyltransferase (EC 2.3.1.39) [Homo sapiens MCAT, FASN; Mus musculus Mcat, Fasn; Saccharomyces cerevisiae S288C MCT1, FAS1; Escherichia coli K-12 fabD; Bacillus subtilis subsp. subtilis str. 168 fabD, pksC, pksE]; fatty-acid synthase system (EC 2.3.1.85) [Homo sapiens FASN; Mus musculus Fasn]; fatty-acyl-CoA synthase system (EC 2.3.1.86) [Saccharomyces cerevisiae S288C FAS1, FAS2]; holo-[acyl-carrier-protein] synthase (EC 2.7.8.7) [Homo sapiens AASDHPPT; Mus musculus Aasdhppt; Saccharomyces cerevisiae S288C LYS5, PPT2; Escherichia coli K-12 acpS, acpT; Bacillus subtilis subsp. subtilis str. 168 acpS, sfp]: acetyl-CoA + an [acyl-carrier protein] = CoA + an acetyl-[acyl-carrier protein]
   note: natural substrates
   ids: KEGG R01624; MetaCyc ACP-S-ACETYLTRANSFER-RXN; SABIO-RK 1766; BRENDA BR44038
- [acyl-carrier-protein] S-acetyltransferase (EC 2.3.1.38) [Homo sapiens FASN; Mus musculus Fasn; Saccharomyces cerevisiae S288C FAS1]; fatty-acid synthase system (EC 2.3.1.85) [Homo sapiens FASN; Mus musculus Fasn]; fatty-acyl-CoA synthase system (EC 2.3.1.86) [Saccharomyces cerevisiae S288C FAS1, FAS2]: acetyl-CoA + 7 malonyl-CoA + 14 NADPH + 14 H+ = hexadecanoate + 8 CoA + 7 CO2 + 14 NADP+ + 6 H2O
   note: multi-step reaction (see map00061); natural substrates, multi-step reaction
   ids: KEGG R05188; MetaCyc FATTY-ACID-SYNTHASE-RXN; SABIO-RK 4803,6701; BRENDA BR44087
- fatty-acyl-CoA synthase system (EC 2.3.1.86) [Saccharomyces cerevisiae S288C FAS1, FAS2]: acetyl-CoA + 7 malonyl-CoA + 14 NADPH + 14 H+  = hexadecanoyl-CoA + 7 CoA + 7 CO2 + 14 NADP+ + 7 H2O
   note: multi-step reaction (see map00061); natural substrates, multi-step reaction, generic
   ids: KEGG R05190; MetaCyc FATTY-ACYL-COA-SYNTHASE-RXN; BRENDA BR44088
- acetyl-CoA carboxylase (EC 6.4.1.2) [Homo sapiens ACACA, ACACB; Mus musculus Acaca, Acacb; Saccharomyces cerevisiae S288C ACC1, HFA1; Arabidopsis thaliana ACC1, ACC2]; propionyl-CoA carboxylase (EC 6.4.1.3) [Homo sapiens PCCA, PCCB; Mus musculus Pcca, Pccb; Bacillus subtilis subsp. subtilis str. 168 yqjD]; methylcrotonoyl-CoA carboxylase (EC 6.4.1.4) [Homo sapiens MCCC1, MCCC2; Mus musculus Mccc1, Mccc2; Arabidopsis thaliana MCCA, MCCB]: ATP + acetyl-CoA + hydrogencarbonate = ADP + phosphate + malonyl-CoA
   note: two-step reaction (see R04385 + R04386); natural substrates
   ids: KEGG R00742; MetaCyc ACETYL-COA-CARBOXYLTRANSFER-RXN; SABIO-RK 542; BRENDA BR6444
- trans-2-decenoyl-[acyl-carrier protein] isomerase (EC 5.3.3.14) [Escherichia coli K-12 fabA]: a trans-dec-2-enoyl-[acyl-carrier protein] = a cis-dec-3-enoyl-[acyl-carrier protein]
   note: natural substrates
   ids: KEGG R07639; MetaCyc 5.3.3.14-RXN; BRENDA BR48706
- 4-coumarate-CoA ligase (EC 6.2.1.12) [Arabidopsis thaliana 4CL1, 4CL2, 4CL3, 4CL4, 4CLL1, 4CLL2, 4CLL3, 4CLL6, 4CLL8]; long-chain-fatty-acid-CoA ligase (EC 6.2.1.3) [Homo sapiens ACSBG1, ACSBG2, ACSL1, ACSL3, ACSL4, ACSL5, ACSL6, SLC27A1, SLC27A2, SLC27A3, SLC27A4, SLC27A5; Mus musculus Acsbg1, Acsbg2, Acsl1, Acsl3, Acsl4, Acsl5, Acsl6, Slc27a1, Slc27a2, Slc27a3, Slc27a4, Slc27a5; Saccharomyces cerevisiae S288C FAA1, FAA2, FAA3, FAA4; Escherichia coli K-12 fadD; Arabidopsis thaliana LACS1, LACS2, LACS3, LACS4, LACS5, LACS6, LACS7, LACS8, LACS9; Bacillus subtilis subsp. subtilis str. 168 lcfA, lcfB]; phenylacetate-CoA ligase (EC 6.2.1.30) [Escherichia coli K-12 paaK]; OPC-8:CoA ligase (EC 6.2.1.B3); firefly luciferase (EC 1.13.12.7): ATP + a long-chain fatty acid + CoA = AMP + diphosphate + a long-chain fatty acyl-CoA
   note: general reaction; natural substrates
   ids: KEGG R00390,R01280; MetaCyc RXN-16380,RXN-7904,RXN-9623; SABIO-RK 10953,1496; BRENDA BR82,BS287
- oleoyl-[acyl-carrier-protein] hydrolase (EC 3.1.2.14) [Homo sapiens FASN, OLAH; Mus musculus Fasn, Olah; Saccharomyces cerevisiae S288C FAS1; Escherichia coli K-12 tesA; Arabidopsis thaliana FATA, FATA2]; palmitoyl-CoA hydrolase (EC 3.1.2.2) [Homo sapiens ACOT11, ACOT13, ACOT1, ACOT2, ACOT4, ACOT8, ACOT9, BAAT, ACOT7, MBLAC2, PLA2G6, PPT1; Mus musculus Acot11, Acot13, Acot1, Acot2, Acot3, Acot5, Acot8, Acot9, Baat, Acot7, Mblac2, Pla2g6; Saccharomyces cerevisiae S288C TES1; Escherichia coli K-12 tesA; Arabidopsis thaliana ACH2]; dodecanoyl-[acyl-carrier-protein] hydrolase (EC 3.1.2.21): tetradecanoyl-[acyl-carrier protein] + H2O = [acyl-carrier protein] + tetradecanoate
   note: natural substrates
   ids: KEGG R08159; MetaCyc RXN-10727; SABIO-RK 15487; BRENDA BS12700
-  (EC 2.3.1); beta-ketoacyl-[acyl-carrier-protein] synthase II (EC 2.3.1.179) [Escherichia coli K-12 fabF; Bacillus subtilis subsp. subtilis str. 168 fabF]; beta-ketoacyl-[acyl-carrier-protein] synthase I (EC 2.3.1.41) [Homo sapiens FASN, OXSM; Mus musculus Fasn, Oxsm; Saccharomyces cerevisiae S288C CEM1, FAS2; Escherichia coli K-12 fabB; Arabidopsis thaliana KAS1, KAS2, KAS]; fatty-acid synthase system (EC 2.3.1.85) [Homo sapiens FASN; Mus musculus Fasn]; fatty-acyl-CoA synthase system (EC 2.3.1.86) [Saccharomyces cerevisiae S288C FAS1, FAS2]: tetradecanoyl-[acyl-carrier protein] + malonyl-[acyl-carrier protein] = 3-oxohexadecanoyl-[acyl-carrier protein] + CO2 + [acyl-carrier protein]
   note: natural substrates
   ids: KEGG R04968; MetaCyc RXN-9539; SABIO-RK 4606; BRENDA BS320873
- oleoyl-[acyl-carrier-protein] hydrolase (EC 3.1.2.14) [Homo sapiens FASN, OLAH; Mus musculus Fasn, Olah; Saccharomyces cerevisiae S288C FAS1; Escherichia coli K-12 tesA; Arabidopsis thaliana FATA, FATA2]; dodecanoyl-[acyl-carrier-protein] hydrolase (EC 3.1.2.21); fatty-acid synthase system (EC 2.3.1.85) [Homo sapiens FASN; Mus musculus Fasn]: hexadecanoyl-[acyl-carrier protein] + H2O = [acyl-carrier protein] + hexadecanoate
   note: the last step (thioester-hydrolysing) of fatty-acid synthase (ec 2.3.1.85, see R05188, map00061); natural substrates, generic, protein
   ids: KEGG R01706; MetaCyc RXN-9549; BRENDA BS12701
-  (EC 2.3.1); beta-ketoacyl-[acyl-carrier-protein] synthase II (EC 2.3.1.179) [Escherichia coli K-12 fabF; Bacillus subtilis subsp. subtilis str. 168 fabF]; very-long-chain 3-oxoacyl-CoA synthase (EC 2.3.1.199) [Homo sapiens ELOVL1, ELOVL2, ELOVL3, ELOVL4, ELOVL5, ELOVL6, ELOVL7; Mus musculus Elovl1, Elovl2, Elovl3, Elovl4, Elovl5, Elovl6, Elovl7; Saccharomyces cerevisiae S288C ELO1, ELO2, ELO3; Arabidopsis thaliana FDH, KCS11, KCS12, HIC, KCS14, KCS15, KCS16, KCS17, FAE1, KCS19, KCS1, KCS20]; beta-ketoacyl-[acyl-carrier-protein] synthase I (EC 2.3.1.41) [Homo sapiens FASN, OXSM; Mus musculus Fasn, Oxsm; Saccharomyces cerevisiae S288C CEM1, FAS2; Escherichia coli K-12 fabB; Arabidopsis thaliana KAS1, KAS2, KAS]: hexadecanoyl-[acyl-carrier protein] + malonyl-[acyl-carrier protein] = 3-oxooctadecanoyl-[acyl-carrier protein] + CO2 + [acyl-carrier protein]
   note: natural substrates
   ids: KEGG R07762; MetaCyc RXN-9632; SABIO-RK 11307; BRENDA BS320874
-  (EC 1.1.1); 3-oxoacyl-[acyl-carrier-protein] reductase (EC 1.1.1.100) [Homo sapiens CBR4, FASN; Mus musculus Cbr4, Fasn; Saccharomyces cerevisiae S288C OAR1, FAS2; Escherichia coli K-12 fabG; Arabidopsis thaliana At1g24360; Bacillus subtilis subsp. subtilis str. 168 fabG];  (EC 2.3.1); fatty-acid synthase system (EC 2.3.1.85) [Homo sapiens FASN; Mus musculus Fasn]; fatty-acyl-CoA synthase system (EC 2.3.1.86) [Saccharomyces cerevisiae S288C FAS1, FAS2]: acetoacetyl-[acyl-carrier protein] + NADPH = D-beta-hydroxybutyryl-[acyl-carrier protein] + NADP+
   note: natural substrates
   ids: KEGG R04533; MetaCyc RXN-9514; BRENDA BS186945
-  (EC 2.3.1); fatty-acid synthase system (EC 2.3.1.85) [Homo sapiens FASN; Mus musculus Fasn]; fatty-acyl-CoA synthase system (EC 2.3.1.86) [Saccharomyces cerevisiae S288C FAS1, FAS2];  (EC 4.2.1); 3-hydroxyacyl-[acyl-carrier-protein] dehydratase (EC 4.2.1.59) [Homo sapiens FASN, HTD2; Mus musculus Fasn; Saccharomyces cerevisiae S288C FAS1; Escherichia coli K-12 fabA, fabZ; Arabidopsis thaliana MTHD; Bacillus subtilis subsp. subtilis str. 168 fabZ]: (3R)-3-hydroxydecanoyl-[acyl-carrier protein] = 2-decenoyl-[acyl-carrier protein] + H2O
   note: This enzyme is different from EC 4.2.1.60, since the later is specific for C10 chain length, and is used in the synthesis of unsaturated fatty acids, while this enzyme accepts a broad substrate range and is used in the synthesis of saturated fatty acids.; natural substrates
   ids: KEGG R04535; MetaCyc RXN-9655; BRENDA BS2050
- enoyl-[acyl-carrier-protein] reductase (NADH) (EC 1.3.1.9) [Saccharomyces cerevisiae S288C FAS1; Escherichia coli K-12 fabI; Arabidopsis thaliana MOD1; Bacillus subtilis subsp. subtilis str. 168 fabI];  (EC 2.3.1): trans-2-decenoyl-[acyl-carrier protein] + NADH = decanoyl-[acyl-carrier protein] + NAD+
   note: natural substrates
   ids: KEGG R04961; MetaCyc RXN-9660; BRENDA BS258648
-  (EC 2.3.1); enoyl-[acyl-carrier-protein] reductase (NADH) (EC 1.3.1.9) [Saccharomyces cerevisiae S288C FAS1; Escherichia coli K-12 fabI; Arabidopsis thaliana MOD1; Bacillus subtilis subsp. subtilis str. 168 fabI]: 2-octenoyl-[acyl-carrier protein] + NADH = octanoyl-[acyl-carrier protein] + NAD+
   note: natural substrates
   ids: KEGG R04958; MetaCyc RXN-9659; BRENDA BS258652
- trans-2-enoyl-CoA reductase (NADPH) (EC 1.3.1.38) [Homo sapiens PECR; Mus musculus Pecr]; enoyl-[acyl-carrier-protein] reductase (NADPH, Re-specific) (EC 1.3.1.39) [Homo sapiens FASN; Mus musculus Fasn]; enoyl-[acyl-carrier-protein] reductase (NADH) (EC 1.3.1.9) [Saccharomyces cerevisiae S288C FAS1; Escherichia coli K-12 fabI; Arabidopsis thaliana MOD1; Bacillus subtilis subsp. subtilis str. 168 fabI];  (EC 2.3.1): 2-dodecenoyl-[acyl-carrier protein] + NADH = dodecanoyl-[acyl-carrier protein] + NAD+
   note: natural substrates
   ids: KEGG R04724; MetaCyc RXN-9661; SABIO-RK 4380; BRENDA BS258654
-  (EC 2.3.1); beta-ketoacyl-[acyl-carrier-protein] synthase II (EC 2.3.1.179) [Escherichia coli K-12 fabF; Bacillus subtilis subsp. subtilis str. 168 fabF]; beta-ketoacyl-[acyl-carrier-protein] synthase I (EC 2.3.1.41) [Homo sapiens FASN, OXSM; Mus musculus Fasn, Oxsm; Saccharomyces cerevisiae S288C CEM1, FAS2; Escherichia coli K-12 fabB; Arabidopsis thaliana KAS1, KAS2, KAS]; fatty-acid synthase system (EC 2.3.1.85) [Homo sapiens FASN; Mus musculus Fasn]; fatty-acyl-CoA synthase system (EC 2.3.1.86) [Saccharomyces cerevisiae S288C FAS1, FAS2]: butyryl-[acyl-carrier protein] + malonyl-[acyl-carrier protein] = beta-ketohexanoyl-[acyl-carrier protein] + CO2 + [acyl-carrier protein]
   note: natural substrates
   ids: KEGG R04952; MetaCyc RXN-9516; SABIO-RK 4590; BRENDA BS320867
-  (EC 2.3.1); beta-ketoacyl-[acyl-carrier-protein] synthase II (EC 2.3.1.179) [Escherichia coli K-12 fabF; Bacillus subtilis subsp. subtilis str. 168 fabF]; beta-ketoacyl-[acyl-carrier-protein] synthase I (EC 2.3.1.41) [Homo sapiens FASN, OXSM; Mus musculus Fasn, Oxsm; Saccharomyces cerevisiae S288C CEM1, FAS2; Escherichia coli K-12 fabB; Arabidopsis thaliana KAS1, KAS2, KAS]; fatty-acid synthase system (EC 2.3.1.85) [Homo sapiens FASN; Mus musculus Fasn]; fatty-acyl-CoA synthase system (EC 2.3.1.86) [Saccharomyces cerevisiae S288C FAS1, FAS2]: hexanoyl-[acyl-carrier protein] + malonyl-[acyl-carrier protein] = 3-oxooctanoyl-[acyl-carrier protein] + CO2 + [acyl-carrier protein]
   note: natural substrates
   ids: KEGG R04957; MetaCyc RXN-9523; SABIO-RK 4595; BRENDA BS320869
-  (EC 2.3.1); beta-ketoacyl-[acyl-carrier-protein] synthase II (EC 2.3.1.179) [Escherichia coli K-12 fabF; Bacillus subtilis subsp. subtilis str. 168 fabF]; beta-ketoacyl-[acyl-carrier-protein] synthase I (EC 2.3.1.41) [Homo sapiens FASN, OXSM; Mus musculus Fasn, Oxsm; Saccharomyces cerevisiae S288C CEM1, FAS2; Escherichia coli K-12 fabB; Arabidopsis thaliana KAS1, KAS2, KAS]; fatty-acid synthase system (EC 2.3.1.85) [Homo sapiens FASN; Mus musculus Fasn]; fatty-acyl-CoA synthase system (EC 2.3.1.86) [Saccharomyces cerevisiae S288C FAS1, FAS2]: octanoyl-[acyl-carrier protein] + malonyl-[acyl-carrier protein] = 3-oxodecanoyl-[acyl-carrier protein] + CO2 + [acyl-carrier protein]
   note: natural substrates
   ids: KEGG R04960; MetaCyc RXN-9527; SABIO-RK 4598; BRENDA BS320870
-  (EC 2.3.1); beta-ketoacyl-[acyl-carrier-protein] synthase II (EC 2.3.1.179) [Escherichia coli K-12 fabF; Bacillus subtilis subsp. subtilis str. 168 fabF]; beta-ketoacyl-[acyl-carrier-protein] synthase I (EC 2.3.1.41) [Homo sapiens FASN, OXSM; Mus musculus Fasn, Oxsm; Saccharomyces cerevisiae S288C CEM1, FAS2; Escherichia coli K-12 fabB; Arabidopsis thaliana KAS1, KAS2, KAS]; fatty-acid synthase system (EC 2.3.1.85) [Homo sapiens FASN; Mus musculus Fasn]; fatty-acyl-CoA synthase system (EC 2.3.1.86) [Saccharomyces cerevisiae S288C FAS1, FAS2]: dodecanoyl-[acyl-carrier protein] + malonyl-[acyl-carrier protein] = 3-oxotetradecanoyl-[acyl-carrier protein] + CO2 + [acyl-carrier protein]
   note: natural substrates
   ids: KEGG R04726; MetaCyc RXN-9535; SABIO-RK 4382; BRENDA BS320872
-  (EC 2.3.1); beta-ketoacyl-[acyl-carrier-protein] synthase II (EC 2.3.1.179) [Escherichia coli K-12 fabF; Bacillus subtilis subsp. subtilis str. 168 fabF]; beta-ketoacyl-[acyl-carrier-protein] synthase I (EC 2.3.1.41) [Homo sapiens FASN, OXSM; Mus musculus Fasn, Oxsm; Saccharomyces cerevisiae S288C CEM1, FAS2; Escherichia coli K-12 fabB; Arabidopsis thaliana KAS1, KAS2, KAS]; fatty-acid synthase system (EC 2.3.1.85) [Homo sapiens FASN; Mus musculus Fasn]; fatty-acyl-CoA synthase system (EC 2.3.1.86) [Saccharomyces cerevisiae S288C FAS1, FAS2]: acetyl-[acyl-carrier protein] + malonyl-[acyl-carrier protein] = 3-oxobutanoyl-[acyl-carrier protein] + CO2 + [acyl-carrier protein]
   note: natural substrates
   ids: KEGG R04355; MetaCyc 3-OXOACYL-ACP-SYNTH-BASE-RXN; SABIO-RK 4051; BRENDA BS376191
-  (EC 2.3.1); beta-ketoacyl-[acyl-carrier-protein] synthase II (EC 2.3.1.179) [Escherichia coli K-12 fabF; Bacillus subtilis subsp. subtilis str. 168 fabF]; beta-ketoacyl-[acyl-carrier-protein] synthase I (EC 2.3.1.41) [Homo sapiens FASN, OXSM; Mus musculus Fasn, Oxsm; Saccharomyces cerevisiae S288C CEM1, FAS2; Escherichia coli K-12 fabB; Arabidopsis thaliana KAS1, KAS2, KAS]; fatty-acid synthase system (EC 2.3.1.85) [Homo sapiens FASN; Mus musculus Fasn]; fatty-acyl-CoA synthase system (EC 2.3.1.86) [Saccharomyces cerevisiae S288C FAS1, FAS2]: Malonyl-[acyl-carrier protein] + Decanoyl-[acp] <=> 3-Oxododecanoyl-[acp] + CO2 + Holo-[acyl-carrier protein]
   note: natural substrates
   ids: KEGG R04963; MetaCyc RXN-9531; SABIO-RK 4601
- oleoyl-[acyl-carrier-protein] hydrolase (EC 3.1.2.14) [Homo sapiens FASN, OLAH; Mus musculus Fasn, Olah; Saccharomyces cerevisiae S288C FAS1; Escherichia coli K-12 tesA; Arabidopsis thaliana FATA, FATA2]: palmitoleoyl-[acyl-carrier protein] + H2O = palmitoleic acid + acyl-carrier protein
   note: natural substrates, generic, protein
   ids: KEGG R08162; MetaCyc RXN-9550; BRENDA BS364433
- fatty-acid synthase system (EC 2.3.1.85) [Homo sapiens FASN; Mus musculus Fasn]; fatty-acyl-CoA synthase system (EC 2.3.1.86) [Saccharomyces cerevisiae S288C FAS1, FAS2];  (EC 1.3.1); enoyl-[acyl-carrier-protein] reductase (NADPH, Si-specific) (EC 1.3.1.10); enoyl-[acyl-carrier-protein] reductase (NADPH) (EC 1.3.1.104) [Homo sapiens MECR; Mus musculus Mecr; Saccharomyces cerevisiae S288C ETR1; Arabidopsis thaliana At3g45770; Bacillus subtilis subsp. subtilis str. 168 fabL]; enoyl-[acyl-carrier-protein] reductase (NADPH, Re-specific) (EC 1.3.1.39) [Homo sapiens FASN; Mus musculus Fasn]: dodecenoyl-[Staphylococcus aureus acyl carrier protein] + NADPH + H+ = dodecanoyl-[Staphylococcus aureus acyl carrier protein] + NADP+
   note: natural substrates
   ids: KEGG R04725; MetaCyc RXN-9534; SABIO-RK 4381; BRENDA BS397090
-  (EC 1.3.1); enoyl-[acyl-carrier-protein] reductase (NADPH, Si-specific) (EC 1.3.1.10); enoyl-[acyl-carrier-protein] reductase (NADPH) (EC 1.3.1.104) [Homo sapiens MECR; Mus musculus Mecr; Saccharomyces cerevisiae S288C ETR1; Arabidopsis thaliana At3g45770; Bacillus subtilis subsp. subtilis str. 168 fabL]; enoyl-[acyl-carrier-protein] reductase (NADPH, Re-specific) (EC 1.3.1.39) [Homo sapiens FASN; Mus musculus Fasn]; enoyl-[acyl-carrier-protein] reductase (NADH) (EC 1.3.1.9) [Saccharomyces cerevisiae S288C FAS1; Escherichia coli K-12 fabI; Arabidopsis thaliana MOD1; Bacillus subtilis subsp. subtilis str. 168 fabI]: acyl-[acyl-carrier protein] + NADP+ = trans-2,3-dehydroacyl-[acyl-carrier protein] + NADPH + H+
   note: natural substrates, generic, protein
   ids: KEGG R01404; BRENDA BR36795
- enoyl-[acyl-carrier-protein] reductase (NADH) (EC 1.3.1.9) [Saccharomyces cerevisiae S288C FAS1; Escherichia coli K-12 fabI; Arabidopsis thaliana MOD1; Bacillus subtilis subsp. subtilis str. 168 fabI]: an acyl-[acyl-carrier protein] + NAD+ = a trans-2,3-dehydroacyl-[acyl-carrier protein] + NADH + H+
   note: natural substrates, generic, protein
   ids: KEGG R01403; BRENDA BR36835,BS438479
- beta-ketoacyl-[acyl-carrier-protein] synthase II (EC 2.3.1.179) [Escherichia coli K-12 fabF; Bacillus subtilis subsp. subtilis str. 168 fabF]; meromycolic acid 3-oxoacyl-(acyl carrier protein) synthase I (EC 2.3.1.293); beta-ketoacyl-[acyl-carrier-protein] synthase I (EC 2.3.1.41) [Homo sapiens FASN, OXSM; Mus musculus Fasn, Oxsm; Saccharomyces cerevisiae S288C CEM1, FAS2; Escherichia coli K-12 fabB; Arabidopsis thaliana KAS1, KAS2, KAS]: an acyl-[acyl-carrier protein] + a malonyl-[acyl-carrier protein] = a 3-oxoacyl-[acyl-carrier protein] + CO2 + an [acyl-carrier protein]
   note: general reaction (see R04355, R04726, R04952, R04957, R04960, R04963, R04968 and R07762); natural substrates, protein
   ids: KEGG R02768; BRENDA BR44042
-  (EC 2.3.1); enoyl-[acyl-carrier-protein] reductase (NADH) (EC 1.3.1.9) [Saccharomyces cerevisiae S288C FAS1; Escherichia coli K-12 fabI; Arabidopsis thaliana MOD1; Bacillus subtilis subsp. subtilis str. 168 fabI]: trans-but-2-enoyl-[acyl-carrier protein] + NADH = butanoyl-[acyl-carrier protein] + NAD+
   note: natural substrates
   ids: KEGG R04429; MetaCyc RXN-9657; SABIO-RK 4116; BRENDA BS374746
- fatty-acid synthase system (EC 2.3.1.85) [Homo sapiens FASN; Mus musculus Fasn]; fatty-acyl-CoA synthase system (EC 2.3.1.86) [Saccharomyces cerevisiae S288C FAS1, FAS2];  (EC 1.3.1); enoyl-[acyl-carrier-protein] reductase (NADPH, Si-specific) (EC 1.3.1.10); enoyl-[acyl-carrier-protein] reductase (NADPH) (EC 1.3.1.104) [Homo sapiens MECR; Mus musculus Mecr; Saccharomyces cerevisiae S288C ETR1; Arabidopsis thaliana At3g45770; Bacillus subtilis subsp. subtilis str. 168 fabL]; enoyl-[acyl-carrier-protein] reductase (NADPH, Re-specific) (EC 1.3.1.39) [Homo sapiens FASN; Mus musculus Fasn]; enoyl-[acyl-carrier-protein] reductase (NADH) (EC 1.3.1.9) [Saccharomyces cerevisiae S288C FAS1; Escherichia coli K-12 fabI; Arabidopsis thaliana MOD1; Bacillus subtilis subsp. subtilis str. 168 fabI]: crotonyl-[Staphylococcus aureus acyl carrier protein] + NADPH + H+ = butyryl-[Staphylococcus aureus acyl carrier protein] + NADP+
   note: natural substrates
   ids: KEGG R04430; MetaCyc RXN-9515; SABIO-RK 4117; BRENDA BS396792
-  (EC 1.1.1); 3-oxoacyl-[acyl-carrier-protein] reductase (EC 1.1.1.100) [Homo sapiens CBR4, FASN; Mus musculus Cbr4, Fasn; Saccharomyces cerevisiae S288C OAR1, FAS2; Escherichia coli K-12 fabG; Arabidopsis thaliana At1g24360; Bacillus subtilis subsp. subtilis str. 168 fabG];  (EC 2.3.1); fatty-acid synthase system (EC 2.3.1.85) [Homo sapiens FASN; Mus musculus Fasn]; fatty-acyl-CoA synthase system (EC 2.3.1.86) [Saccharomyces cerevisiae S288C FAS1, FAS2]: 3-oxododecanoyl-[acyl-carrier protein] + NADPH = (R)-3-hydroxydodecanoyl-[acyl-carrier protein] + NADP+
   note: natural substrates, generic, protein
   ids: KEGG R04964; BRENDA BS460622
-  (EC 1.1.1); 3-oxoacyl-[acyl-carrier-protein] reductase (EC 1.1.1.100) [Homo sapiens CBR4, FASN; Mus musculus Cbr4, Fasn; Saccharomyces cerevisiae S288C OAR1, FAS2; Escherichia coli K-12 fabG; Arabidopsis thaliana At1g24360; Bacillus subtilis subsp. subtilis str. 168 fabG];  (EC 2.3.1); fatty-acid synthase system (EC 2.3.1.85) [Homo sapiens FASN; Mus musculus Fasn]; fatty-acyl-CoA synthase system (EC 2.3.1.86) [Saccharomyces cerevisiae S288C FAS1, FAS2]: 3-oxohexanoyl-[acyl-carrier protein] + NADPH = (R)-3-hydroxyhexanoyl-[acyl-carrier protein] + NADP+
   note: natural substrates, generic, protein
   ids: KEGG R04953; BRENDA BS460624
-  (EC 4.2.1); 3-hydroxyacyl-[acyl-carrier-protein] dehydratase (EC 4.2.1.59) [Homo sapiens FASN, HTD2; Mus musculus Fasn; Saccharomyces cerevisiae S288C FAS1; Escherichia coli K-12 fabA, fabZ; Arabidopsis thaliana MTHD; Bacillus subtilis subsp. subtilis str. 168 fabZ];  (EC 2.3.1); fatty-acid synthase system (EC 2.3.1.85) [Homo sapiens FASN; Mus musculus Fasn]; fatty-acyl-CoA synthase system (EC 2.3.1.86) [Saccharomyces cerevisiae S288C FAS1, FAS2]: (3R)-3-Hydroxybutanoyl-[acyl-carrier protein] <=> But-2-enoyl-[acyl-carrier protein] + H2O
   note: natural substrates
   ids: KEGG R04428; MetaCyc 4.2.1.58-RXN
-  (EC 1.3.1); enoyl-[acyl-carrier-protein] reductase (NADPH, Si-specific) (EC 1.3.1.10); enoyl-[acyl-carrier-protein] reductase (NADPH) (EC 1.3.1.104) [Homo sapiens MECR; Mus musculus Mecr; Saccharomyces cerevisiae S288C ETR1; Arabidopsis thaliana At3g45770; Bacillus subtilis subsp. subtilis str. 168 fabL]; enoyl-[acyl-carrier-protein] reductase (NADPH, Re-specific) (EC 1.3.1.39) [Homo sapiens FASN; Mus musculus Fasn]; fatty-acid synthase system (EC 2.3.1.85) [Homo sapiens FASN; Mus musculus Fasn]; fatty-acyl-CoA synthase system (EC 2.3.1.86) [Saccharomyces cerevisiae S288C FAS1, FAS2]: Hexadecanoyl-[acp] + NADP+ <=> trans-Hexadec-2-enoyl-[acp] + NADPH + H+
   note: natural substrates
   ids: KEGG R04970; MetaCyc RXN-9542
-  (EC 2.3.1); enoyl-[acyl-carrier-protein] reductase (NADH) (EC 1.3.1.9) [Saccharomyces cerevisiae S288C FAS1; Escherichia coli K-12 fabI; Arabidopsis thaliana MOD1; Bacillus subtilis subsp. subtilis str. 168 fabI]: Hexadecanoyl-[acp] + NAD+ <=> trans-Hexadec-2-enoyl-[acp] + NADH + H+
   note: natural substrates
   ids: KEGG R04969; MetaCyc RXN-9663
- fatty-acid synthase system (EC 2.3.1.85) [Homo sapiens FASN; Mus musculus Fasn]; fatty-acyl-CoA synthase system (EC 2.3.1.86) [Saccharomyces cerevisiae S288C FAS1, FAS2];  (EC 1.3.1); enoyl-[acyl-carrier-protein] reductase (NADPH, Si-specific) (EC 1.3.1.10); enoyl-[acyl-carrier-protein] reductase (NADPH) (EC 1.3.1.104) [Homo sapiens MECR; Mus musculus Mecr; Saccharomyces cerevisiae S288C ETR1; Arabidopsis thaliana At3g45770; Bacillus subtilis subsp. subtilis str. 168 fabL]; enoyl-[acyl-carrier-protein] reductase (NADPH, Re-specific) (EC 1.3.1.39) [Homo sapiens FASN; Mus musculus Fasn]: Hexanoyl-[acp] + NADP+ <=> trans-Hex-2-enoyl-[acp] + NADPH + H+
   note: natural substrates
   ids: KEGG R04956; MetaCyc RXN-9521
-  (EC 2.3.1); enoyl-[acyl-carrier-protein] reductase (NADH) (EC 1.3.1.9) [Saccharomyces cerevisiae S288C FAS1; Escherichia coli K-12 fabI; Arabidopsis thaliana MOD1; Bacillus subtilis subsp. subtilis str. 168 fabI]: Hexanoyl-[acp] + NAD+ <=> trans-Hex-2-enoyl-[acp] + NADH + H+
   note: natural substrates
   ids: KEGG R04955; MetaCyc RXN-9658
-  (EC 1.3.1); enoyl-[acyl-carrier-protein] reductase (NADPH, Si-specific) (EC 1.3.1.10); enoyl-[acyl-carrier-protein] reductase (NADPH) (EC 1.3.1.104) [Homo sapiens MECR; Mus musculus Mecr; Saccharomyces cerevisiae S288C ETR1; Arabidopsis thaliana At3g45770; Bacillus subtilis subsp. subtilis str. 168 fabL]; enoyl-[acyl-carrier-protein] reductase (NADPH, Re-specific) (EC 1.3.1.39) [Homo sapiens FASN; Mus musculus Fasn]; fatty-acid synthase system (EC 2.3.1.85) [Homo sapiens FASN; Mus musculus Fasn]; fatty-acyl-CoA synthase system (EC 2.3.1.86) [Saccharomyces cerevisiae S288C FAS1, FAS2]: Octanoyl-[acp] + NADP+ <=> trans-Oct-2-enoyl-[acp] + NADPH + H+
   note: natural substrates
   ids: KEGG R04959; MetaCyc RXN-9526
-  (EC 2.3.1); fatty-acid synthase system (EC 2.3.1.85) [Homo sapiens FASN; Mus musculus Fasn]; fatty-acyl-CoA synthase system (EC 2.3.1.86) [Saccharomyces cerevisiae S288C FAS1, FAS2];  (EC 4.2.1); 3-hydroxyacyl-[acyl-carrier-protein] dehydratase (EC 4.2.1.59) [Homo sapiens FASN, HTD2; Mus musculus Fasn; Saccharomyces cerevisiae S288C FAS1; Escherichia coli K-12 fabA, fabZ; Arabidopsis thaliana MTHD; Bacillus subtilis subsp. subtilis str. 168 fabZ]: (3R)-3-Hydroxytetradecanoyl-[acyl-carrier protein] <=> trans-Tetradec-2-enoyl-[acp] + H2O
   note: natural substrates
   ids: KEGG R04568; MetaCyc RXN-9537
- fatty-acid synthase system (EC 2.3.1.85) [Homo sapiens FASN; Mus musculus Fasn]; fatty-acyl-CoA synthase system (EC 2.3.1.86) [Saccharomyces cerevisiae S288C FAS1, FAS2];  (EC 1.3.1); enoyl-[acyl-carrier-protein] reductase (NADPH, Si-specific) (EC 1.3.1.10); enoyl-[acyl-carrier-protein] reductase (NADPH) (EC 1.3.1.104) [Homo sapiens MECR; Mus musculus Mecr; Saccharomyces cerevisiae S288C ETR1; Arabidopsis thaliana At3g45770; Bacillus subtilis subsp. subtilis str. 168 fabL]; enoyl-[acyl-carrier-protein] reductase (NADPH, Re-specific) (EC 1.3.1.39) [Homo sapiens FASN; Mus musculus Fasn]: Tetradecanoyl-[acp] + NADP+ <=> trans-Tetradec-2-enoyl-[acp] + NADPH + H+
   note: natural substrates
   ids: KEGG R04967; MetaCyc RXN-9538
- enoyl-[acyl-carrier-protein] reductase (NADH) (EC 1.3.1.9) [Saccharomyces cerevisiae S288C FAS1; Escherichia coli K-12 fabI; Arabidopsis thaliana MOD1; Bacillus subtilis subsp. subtilis str. 168 fabI];  (EC 2.3.1): Tetradecanoyl-[acp] + NAD+ <=> trans-Tetradec-2-enoyl-[acp] + NADH + H+
   note: natural substrates
   ids: KEGG R04966; MetaCyc RXN-9662
-  (EC 2.3.1); fatty-acid synthase system (EC 2.3.1.85) [Homo sapiens FASN; Mus musculus Fasn]; fatty-acyl-CoA synthase system (EC 2.3.1.86) [Saccharomyces cerevisiae S288C FAS1, FAS2];  (EC 4.2.1); 3-hydroxyacyl-[acyl-carrier-protein] dehydratase (EC 4.2.1.59) [Homo sapiens FASN, HTD2; Mus musculus Fasn; Saccharomyces cerevisiae S288C FAS1; Escherichia coli K-12 fabA, fabZ; Arabidopsis thaliana MTHD; Bacillus subtilis subsp. subtilis str. 168 fabZ]: (3R)-3-Hydroxypalmitoyl-[acyl-carrier protein] <=> trans-Hexadec-2-enoyl-[acp] + H2O
   note: natural substrates, generic, protein
   ids: KEGG R04544
-  (EC 4.2.1); 3-hydroxyacyl-[acyl-carrier-protein] dehydratase (EC 4.2.1.59) [Homo sapiens FASN, HTD2; Mus musculus Fasn; Saccharomyces cerevisiae S288C FAS1; Escherichia coli K-12 fabA, fabZ; Arabidopsis thaliana MTHD; Bacillus subtilis subsp. subtilis str. 168 fabZ];  (EC 2.3.1); fatty-acid synthase system (EC 2.3.1.85) [Homo sapiens FASN; Mus musculus Fasn]; fatty-acyl-CoA synthase system (EC 2.3.1.86) [Saccharomyces cerevisiae S288C FAS1, FAS2]: (3R)-3-Hydroxyhexanoyl-[acyl-carrier protein] <=> trans-Hex-2-enoyl-[acp] + H2O
   note: natural substrates, generic, protein
   ids: KEGG R04954
-  (EC 2.3.1); fatty-acid synthase system (EC 2.3.1.85) [Homo sapiens FASN; Mus musculus Fasn]; fatty-acyl-CoA synthase system (EC 2.3.1.86) [Saccharomyces cerevisiae S288C FAS1, FAS2];  (EC 4.2.1); 3-hydroxyacyl-[acyl-carrier-protein] dehydratase (EC 4.2.1.59) [Homo sapiens FASN, HTD2; Mus musculus Fasn; Saccharomyces cerevisiae S288C FAS1; Escherichia coli K-12 fabA, fabZ; Arabidopsis thaliana MTHD; Bacillus subtilis subsp. subtilis str. 168 fabZ]: (3R)-3-Hydroxydodecanoyl-[acyl-carrier protein] <=> trans-Dodec-2-enoyl-[acp] + H2O
   note: natural substrates, generic, protein
   ids: KEGG R04965
- 3-oxoacyl-[acyl-carrier-protein] reductase (EC 1.1.1.100) [Homo sapiens CBR4, FASN; Mus musculus Cbr4, Fasn; Saccharomyces cerevisiae S288C OAR1, FAS2; Escherichia coli K-12 fabG; Arabidopsis thaliana At1g24360; Bacillus subtilis subsp. subtilis str. 168 fabG];  (EC 2.3.1): 3-Oxostearoyl-[acp] + NADPH + H+ <=> (3R)-3-Hydroxyoctadecanoyl-[acyl-carrier protein] + NADP+
   note: natural substrates, generic, protein
   ids: KEGG R07763
-  (EC 2.3.1); [acyl-carrier-protein] S-malonyltransferase (EC 2.3.1.39) [Homo sapiens MCAT, FASN; Mus musculus Mcat, Fasn; Saccharomyces cerevisiae S288C MCT1, FAS1; Escherichia coli K-12 fabD; Bacillus subtilis subsp. subtilis str. 168 fabD, pksC, pksE]; fatty-acid synthase system (EC 2.3.1.85) [Homo sapiens FASN; Mus musculus Fasn]; fatty-acyl-CoA synthase system (EC 2.3.1.86) [Saccharomyces cerevisiae S288C FAS1, FAS2]: malonyl-CoA + an [acyl-carrier protein] = CoA + a malonyl-[acyl-carrier protein]
   note: natural substrates
   ids: KEGG R01626; MetaCyc MALONYL-COA-ACP-TRANSACYL-RXN; SABIO-RK 1767; BRENDA BR44039
-  (EC 2.3.1); fatty-acid synthase system (EC 2.3.1.85) [Homo sapiens FASN; Mus musculus Fasn]; fatty-acyl-CoA synthase system (EC 2.3.1.86) [Saccharomyces cerevisiae S288C FAS1, FAS2];  (EC 1.1.1); 3-oxoacyl-[acyl-carrier-protein] reductase (EC 1.1.1.100) [Homo sapiens CBR4, FASN; Mus musculus Cbr4, Fasn; Saccharomyces cerevisiae S288C OAR1, FAS2; Escherichia coli K-12 fabG; Arabidopsis thaliana At1g24360; Bacillus subtilis subsp. subtilis str. 168 fabG]: 3-oxohexadecanoyl-[acyl-carrier protein] + NADPH = (R)-3-hydroxyhexadecanoyl-[acyl-carrier protein] + NADP+
   note: natural substrates, generic, protein
   ids: KEGG R04543; BRENDA BS460623
-  (EC 1.3.1); enoyl-[acyl-carrier-protein] reductase (NADPH, Si-specific) (EC 1.3.1.10); enoyl-[acyl-carrier-protein] reductase (NADPH) (EC 1.3.1.104) [Homo sapiens MECR; Mus musculus Mecr; Saccharomyces cerevisiae S288C ETR1; Arabidopsis thaliana At3g45770; Bacillus subtilis subsp. subtilis str. 168 fabL]; enoyl-[acyl-carrier-protein] reductase (NADPH, Re-specific) (EC 1.3.1.39) [Homo sapiens FASN; Mus musculus Fasn]; fatty-acid synthase system (EC 2.3.1.85) [Homo sapiens FASN; Mus musculus Fasn]; fatty-acyl-CoA synthase system (EC 2.3.1.86) [Saccharomyces cerevisiae S288C FAS1, FAS2]: 2-decenoyl-[acyl-carrier protein] + NADPH = decanoyl-[acyl-carrier protein] + NADP+
   note: natural substrates
   ids: KEGG R04962; MetaCyc RXN-9530; BRENDA BS258333
- oleoyl-[acyl-carrier-protein] hydrolase (EC 3.1.2.14) [Homo sapiens FASN, OLAH; Mus musculus Fasn, Olah; Saccharomyces cerevisiae S288C FAS1; Escherichia coli K-12 tesA; Arabidopsis thaliana FATA, FATA2]; dodecanoyl-[acyl-carrier-protein] hydrolase (EC 3.1.2.21): decanoyl-[acyl-carrier protein] + H2O = [acyl-carrier protein] + decanoate
   note: natural substrates, protein
   ids: KEGG R08158; BRENDA BS446229
- oleoyl-[acyl-carrier-protein] hydrolase (EC 3.1.2.14) [Homo sapiens FASN, OLAH; Mus musculus Fasn, Olah; Saccharomyces cerevisiae S288C FAS1; Escherichia coli K-12 tesA; Arabidopsis thaliana FATA, FATA2]; dodecanoyl-[acyl-carrier-protein] hydrolase (EC 3.1.2.21): octanoyl-[acyl-carrier protein] + H2O = [acyl-carrier protein] + octanoate
   note: natural substrates, protein
   ids: KEGG R08157; BRENDA BS446327
-  (EC 2.3.1); fatty-acid synthase system (EC 2.3.1.85) [Homo sapiens FASN; Mus musculus Fasn]; fatty-acyl-CoA synthase system (EC 2.3.1.86) [Saccharomyces cerevisiae S288C FAS1, FAS2];  (EC 1.1.1); 3-oxoacyl-[acyl-carrier-protein] reductase (EC 1.1.1.100) [Homo sapiens CBR4, FASN; Mus musculus Cbr4, Fasn; Saccharomyces cerevisiae S288C OAR1, FAS2; Escherichia coli K-12 fabG; Arabidopsis thaliana At1g24360; Bacillus subtilis subsp. subtilis str. 168 fabG]: 3-oxooctanoyl-[acyl-carrier protein] + NADPH = (R)-3-hydroxyoctanoyl-[acyl-carrier protein] + NADP+
   note: natural substrates
   ids: KEGG R04536; MetaCyc RXN-9524; BRENDA BS460625
-  (EC 1.1.1); 3-oxoacyl-[acyl-carrier-protein] reductase (EC 1.1.1.100) [Homo sapiens CBR4, FASN; Mus musculus Cbr4, Fasn; Saccharomyces cerevisiae S288C OAR1, FAS2; Escherichia coli K-12 fabG; Arabidopsis thaliana At1g24360; Bacillus subtilis subsp. subtilis str. 168 fabG];  (EC 2.3.1); fatty-acid synthase system (EC 2.3.1.85) [Homo sapiens FASN; Mus musculus Fasn]; fatty-acyl-CoA synthase system (EC 2.3.1.86) [Saccharomyces cerevisiae S288C FAS1, FAS2]: 3-oxodecanoyl-[acyl-carrier protein] + NADPH = (R)-3-hydroxydecanoyl-[acyl-carrier protein] + NADP+
   note: natural substrates
   ids: KEGG R04534; MetaCyc RXN-9528; BRENDA BS460621
-  (EC 1.1.1); 3-oxoacyl-[acyl-carrier-protein] reductase (EC 1.1.1.100) [Homo sapiens CBR4, FASN; Mus musculus Cbr4, Fasn; Saccharomyces cerevisiae S288C OAR1, FAS2; Escherichia coli K-12 fabG; Arabidopsis thaliana At1g24360; Bacillus subtilis subsp. subtilis str. 168 fabG];  (EC 2.3.1); fatty-acid synthase system (EC 2.3.1.85) [Homo sapiens FASN; Mus musculus Fasn]; fatty-acyl-CoA synthase system (EC 2.3.1.86) [Saccharomyces cerevisiae S288C FAS1, FAS2]: 3-oxotetradecanoyl-[acyl-carrier protein] + NADPH = (R)-3-hydroxytetradecanoyl-[acyl-carrier protein] + NADP+
   note: natural substrates
   ids: KEGG R04566; MetaCyc RXN-9536; BRENDA BS460626
-  (EC 2.3.1);  (EC 4.2.1): (3R)-3-Hydroxyoctadecanoyl-[acyl-carrier protein] <=> (2E)-Octadecenoyl-[acp] + H2O
   note: natural substrates, generic, protein
   ids: KEGG R07764
-  (EC 2.3.1);  (EC 1.3.1); enoyl-[acyl-carrier-protein] reductase (NADH) (EC 1.3.1.9) [Saccharomyces cerevisiae S288C FAS1; Escherichia coli K-12 fabI; Arabidopsis thaliana MOD1; Bacillus subtilis subsp. subtilis str. 168 fabI]: (2E)-Octadecenoyl-[acp] + NADH + H+ <=> Octadecanoyl-[acyl-carrier protein] + NAD+
   note: natural substrates
   ids: KEGG R07765; MetaCyc RXN-9635
Gene names in square brackets are Swiss-Prot proteins with that EC number.

Pathway: Fatty acid biosynthesis (KEGG pathway; reactions matched in BKMS-react)